MNXR173335: R03491

Reaction: N-acetyl-beta-neuraminate (MNXM1106047) + LacCer (MNXM732114) = GM3 (MNXM1371881) + H2O (WATER)
Not balanced or not checked.
EC numbers: 3.2.1.18 (exo-alpha-sialidase)

The same reaction in each source database:
- ModelSEED rxn15405 (R03491): LacCer + N-Acetyl-beta-neuraminate = H2O + GM3
